RHEA:60940: (9Z)-hexadecenoate + reduced [NADPH--hemoprotein reductase] + O2 = (9Z)-16-hydroxyhexadec-9-enoate + oxidized [NADPH--hemoprotein reductase] + H2O + H(+)

Left side:
- (9Z)-hexadecenoate [palmitoleate]: CHEBI:32372; formula C16H29O2, charge -1; SMILES CCCCCC/C=C\CCCCCCCC(=O)[O-]
- reduced [NADPH--hemoprotein reductase]: GENERIC:11964; reactive part FMNH2 (CHEBI:57618)
- O2 [dioxygen]: CHEBI:15379; formula O2, charge 0; SMILES O=O
Right side:
- (9Z)-16-hydroxyhexadec-9-enoate: CHEBI:144048; formula C16H29O3, charge -1; SMILES O=C([O-])CCCCCCC/C=C\CCCCCCO
- oxidized [NADPH--hemoprotein reductase]: GENERIC:11965; reactive part FMN (CHEBI:58210)
- H2O [water]: CHEBI:15377; formula H2O, charge 0; SMILES O
- H(+) [hydron]: CHEBI:15378; formula H, charge 1; SMILES [H+]
Reaction SMILES (left to right): CCCCCC/C=C\CCCCCCCC(=O)[O-].CC1=C(C)C=C2C(=C1)NC1=C(NC(=O)NC1=O)N2C[C@H](O)[C@H](O)[C@H](O)COP(=O)([O-])[O-].O=O>>O=C([O-])CCCCCCC/C=C\CCCCCCO.CC1=C(C)C=C2C(=C1)/N=C1/C(=O)[N-]C(=O)N=C1N2C[C@H](O)[C@H](O)[C@H](O)COP(=O)([O-])[O-].[H]O[H].[H+]
Status: approved, chemically balanced.
Gene Ontology function: GO:0102033 long-chain fatty acid omega-hydroxylase activity
Specific form of: an omega-methyl-long-chain fatty acid + reduced [NADPH--hemoprotein reductase] + O2 = an omega-hydroxy-long-chain fatty acid + oxidized [NADPH--hemoprotein reductase] + H2O + H(+) (RHEA:56748)

Enzymes curated in Swiss-Prot (3 proteins, 1 organisms):
- Starmerella bombicola (Yeast) (Candida bombicola): cyp52M1, Cytochrome P450 52-M1 (B8QHP1; experimental; PMID:24242247); cyp52E3, Cytochrome P450 52-E3 (B8QHP3; experimental; PMID:24242247); cyp52N1, Cytochrome P450 52-N1 (B8QHP5; experimental; PMID:24242247)

Literature: PMID:24242247
